One subsystem of Published model iCB925, a genome-scale metabolic model of an organism that the file does not name: 2 reactions and 3 genes.
The model file names no subsystems; reactions are grouped by the subsystem or pathway that their identifiers have in BiGG, VMH, KEGG or MetaCyc, so a group may be only a fragment of its pathway.

- accoa + akg + h2o -> coa + h + hcit in the cytoplasm. Homocitrate synthase, encoded by Cbei_0069 or Cbei_2012.
- acorn + glu-L <-> acglu + orn in the cytoplasm. Ornithine transacetylase (EC 2.3.1.35), encoded by Cbei_4518.

Subsystem: Amino Acid Metabolism